Pathway: riboflavin biosynthesis
Organism: Acidovorax ebreus (strain TPSY) (Diaphorobacter sp. (strain TPSY))

Class: Cofactor biosynthesis

Sub-pathway: riboflavin from 2-hydroxy-3-oxobutyl phosphate and 5-amino-6-(D-ribitylamino)uracil
Step 1 of 2: 6,7-dimethyl-8-ribityllumazine synthase, gene ribH (Dtpsy_2257), UniProt B9MBL6, EC 2.5.1.78
  (2S)-2-hydroxy-3-oxobutyl phosphate + 5-amino-6-(D-ribitylamino)uracil = 6,7-dimethyl-8-(1-D-ribityl)lumazine + phosphate + 2 H2O + H(+) [RHEA:26152]
  Evidence for the pathway: by sequence model
